Class: voltage-gated ion channel

Members:
1. CatSper1: CATSPER1 (cation channel sperm associated 1)
2. CatSper2: CATSPER2 (cation channel sperm associated 2)
3. CatSper3: CATSPER3 (cation channel sperm associated 3)
4. CatSper4: CATSPER4 (cation channel sperm associated 4)
5. TPC1: TPCN1 (two pore segment channel 1)
6. TPC2: TPCN2 (two pore segment channel 2)

Target family: CatSper and Two-Pore channels (TPC)